EC 3.4.22.50: V-cath endopeptidase (BRENDA)

Protein:
- Choristoneura fumiferana multiple nucleopolyhedrovirus, Bombyx mori nucleopolyhedrovirus [Hill 1995, Hiyoshi 2007]
- CpGV-M1; Cydia pomonella granulovirus, Cydia pomonella granulovirus CpGV-M1 [Hilton 2008]
- VCATH (P25783); Autographa californica nucleopolyhedrovirus, Autographa californica multiple nucleopolyhedrovirus [Bromme 1995, Hodgson 2013, Ishimwe 2015]
- VCATH (P25783) (baculovirus); Autographa californica nucleopolyhedrovirus [Slack 1995]
- VCATH (P25783) (in conjunction with chitinase, the enzyme promotes liquefaction of the host in the latter stages of infection); Autographa californica nucleopolyhedrovirus [Hawtin 1997]
- Vcath (P41715); Choristoneura fumiferana multiple nucleopolyhedrovirus [Lima 2013]
- VCATH (P41721); Bombyx mori nucleopolyhedrovirus [Sergio Alves Bueno 2019]
- VCATH (P41721) (baculovirus, enzyme may aid in the degradation of host proteins as a source of amino acids for viral protein production); Bombyx mori nucleopolyhedrovirus [Ohkawa 1994]

Substrates and products:
- azocasein + H2O -> (not stated); Autographa californica nucleopolyhedrovirus [Slack 1995]
- azocasein + H2O -> ?; Autographa californica multiple nucleopolyhedrovirus, Choristoneura fumiferana multiple nucleopolyhedrovirus [Hodgson 2013, Lima 2013]
- Azocoll + H2O -> ?; Bombyx mori nucleopolyhedrovirus, Cydia pomonella granulovirus, Cydia pomonella granulovirus CpGV-M1 [Ohkawa 1994, Hilton 2008]
- N-benzyloxycarbonyl-Arg-Arg-7-amido-4-methylcoumarin + H2O -> N-benzyloxycarbonyl-Arg-Arg + 7-amino-4-methylcoumarin; Autographa californica nucleopolyhedrovirus [Bromme 1995]
- N-benzyloxycarbonyl-Leu-Arg-7-amido-4-methylcoumarin + H2O -> N-benzyloxycarbonyl-Leu-Arg + 7-amino-4-methylcoumarin; Autographa californica nucleopolyhedrovirus [Bromme 1995]
- N-benzyloxycarbonyl-Phe-Arg-7-amido-4-methylcoumarin + H2O -> N-benzyloxycarbonyl-Phe-Arg + 7-amino-4-methylcoumarin; Autographa californica nucleopolyhedrovirus [Bromme 1995]
- N-benzyloxycarbonyl-Val-Arg-7-amido-4-methylcoumarin + H2O -> N-benzyloxycarbonyl-Val-Arg + 7-amino-4-methylcoumarin; Autographa californica nucleopolyhedrovirus [Bromme 1995]
- N-benzyloxycarbonyl-Val-Val-Arg-7-amido-4-methylcoumarin + H2O -> N-benzyloxycarbonyl-Val-Val-Arg + 7-amino-4-methylcoumarin; Autographa californica nucleopolyhedrovirus [Bromme 1995]
- Z-Leu-Arg 7-amido-4-methylcoumarin -> Z-Leu-Arg + 7-amino-4-methylcoumarin; Autographa californica nucleopolyhedrovirus [Bromme 1995]

Activators (+):
- Autographa californica multiple nucleopolyhedrovirus chitinase (a proposed folding chaperone for the progenitor of V-CATH); Autographa californica multiple nucleopolyhedrovirus [Hodgson 2013]
- Urea 3 M, enhances activity; Autographa californica nucleopolyhedrovirus [Slack 1995]

Inhibitors (-):
- antipain (0.00005 mM, complete inhibition); Autographa californica nucleopolyhedrovirus [Bromme 1995]
- chicken cystatin (0.0001 mM, complete inhibition); Autographa californica nucleopolyhedrovirus [Bromme 1995]
- E-64; Autographa californica multiple nucleopolyhedrovirus [Hodgson 2013]
- E64 (0.0001 mM, complete inhibition); Autographa californica nucleopolyhedrovirus [Bromme 1995]
- E64 (cysteine protease specific inhibitor); Bombyx mori nucleopolyhedrovirus [Ohkawa 1994]
- E64 strong inhibition; Autographa californica nucleopolyhedrovirus [Slack 1995]
- iodoacetate (0.05 mM, 80% inhibition); Autographa californica nucleopolyhedrovirus [Bromme 1995]
- leupeptin (0.00005 mM, complete inhibition); Autographa californica nucleopolyhedrovirus [Bromme 1995]
- leupeptin strong inhibition; Autographa californica nucleopolyhedrovirus [Slack 1995]
- trans-epoxysuccinyl-L-leucylamido-(4-guanidino)butane (10 microM); Cydia pomonella granulovirus [Hilton 2008]

KM:
- 0.003 mM for Z-Arg-Arg-7-amido-4-methylcoumarin; Autographa californica nucleopolyhedrovirus [Bromme 1995]
- 0.022 mM for Z-Leu-Arg 7-amido-4-methylcoumarin; Autographa californica nucleopolyhedrovirus [Bromme 1995]
- 0.039 mM for Z-Phe-Arg 7-amido-4-methylcoumarin; Autographa californica nucleopolyhedrovirus [Bromme 1995]
- 0.043 mM for Z-Val-Arg-7-amido-4-methylcoumarin; Autographa californica nucleopolyhedrovirus [Bromme 1995]
- 0.058 mM for Z-Val-Val-Arg 7-amido-4-methylcoumarin; Autographa californica nucleopolyhedrovirus [Bromme 1995]

kcat:
- 0.51 s-1 for Z-Val-Val-Arg 7-amido-4-methylcoumarin; Autographa californica nucleopolyhedrovirus [Bromme 1995]
- 0.73 s-1 for Z-Arg-Arg-7-amido-4-methylcoumarin; Autographa californica nucleopolyhedrovirus [Bromme 1995]
- 0.73 s-1 for Z-Leu-Arg 7-amido-4-methylcoumarin; Autographa californica nucleopolyhedrovirus [Bromme 1995]
- 0.94 s-1 for Z-Val-Arg-7-amido-4-methylcoumarin; Autographa californica nucleopolyhedrovirus [Bromme 1995]
- 0.95 s-1 for Z-Phe-Arg 7-amido-4-methylcoumarin; Autographa californica nucleopolyhedrovirus [Bromme 1995]

Function:
- malfunction (the absence of v-cathepsin results in poor melanization and liquefaction of Cydia pomonella larvae); Autographa californica multiple nucleopolyhedrovirus [Ishimwe 2015]
- physiological function (the enzyme participates in the horizontal transmission of this virus in silkworm by facilitating solubilization of the integument of infected caterpillars. The biological role of BmNPV-Cath can go beyond just liquefying the body of dead caterpillars for the propagation of the virus; it may also play a role in generating a pool of amino acids to be used in the synthesis of viral proteins); Bombyx mori nucleopolyhedrovirus [Sergio Alves Bueno 2019]
- physiological function (v-cathepsin is involved in the degradation of larval tissues of Cydia pomonella); Autographa californica multiple nucleopolyhedrovirus [Ishimwe 2015]

Post-translational modification:
- glycoprotein N-glycosylation may occur at Asn158; Autographa californica nucleopolyhedrovirus [Slack 1995]

Variants:
- in this study a cysteine protease-deleted Bombyx mori multiple nucleopolyhedrovirus (CPD-BmMNPV) bacmid using the lambda recombination system is constructed. The protease activities of Bombyx mori cells and silkworm larvae infected with this CPD-BmMNPV bacmid are reduced by 94% and 85%, respectively. By using this system, a GFP(uv)-beta1,3-N-acetylglucosaminyltransferase 2 (GFP(uv)-beta3GnT2) fusion protein is successfully expressed in silkworm larvae with less protein degradation and without larvae liquefaction; Bombyx mori nucleopolyhedrovirus [Hiyoshi 2007]
- v-cath-deletion mutant, chloramphenicol acetyl transferase gene replaced the cathepsin gene; Cydia pomonella granulovirus [Hilton 2008]

Subunits:
- x * 27500, mature enzyme, calculated from amino acid sequence; Choristoneura fumiferana multiple nucleopolyhedrovirus [Lima 2013]
- x * 27500, 35500 Da and 32000 Da species are probaly precursors of the mature enzyme, immunoblot; Autographa californica nucleopolyhedrovirus [Slack 1995]
- x * 37000, deduced from nucleotide sequence; Autographa californica nucleopolyhedrovirus [Slack 1995]

Molecular weight:
- 27500 Da (x * 27500, mature enzyme, calculated from amino acid sequence); Choristoneura fumiferana multiple nucleopolyhedrovirus [Lima 2013]
- 27500 x * 27500, 35500 Da and 32000 Da species are probaly precursors of the mature enzyme, immunoblot; Autographa californica nucleopolyhedrovirus [Slack 1995]
- 37000 x * 37000, deduced from nucleotide sequence; Autographa californica nucleopolyhedrovirus [Slack 1995]

pH optimum:
- 5-5.5 (bell-shaped profile, hydrolysis of Z-Phe-Arg-7-amino-4-methylcoumarin and Z-Arg-Arg-7-amino-4-methylcoumarin); Autographa californica nucleopolyhedrovirus [Bromme 1995]

pH range:
- 3-7.5 (hydrolysis of Z-Phe-Arg-7-amino-4-methylcoumarin); Autographa californica nucleopolyhedrovirus [Bromme 1995]
- 4-7.5 (hydrolysis of Z-Arg-Arg-7-amino-4-methylcoumarin); Autographa californica nucleopolyhedrovirus [Bromme 1995]

Cloning:
- expressed in Anticarsia gemmatalis multiple nucleopolyhedrovirus isolate 2D; Choristoneura fumiferana multiple nucleopolyhedrovirus [Lima 2013]
- expression in Escherichia coli; Cydia pomonella granulovirus [Hilton 2008]
- expression in Sf9 insect cells; Autographa californica nucleopolyhedrovirus [Bromme 1995]
- sequencing of BmNPV; Bombyx mori nucleopolyhedrovirus [Ohkawa 1994]

Purification:
- Ni-agarose column chromatography; Autographa californica multiple nucleopolyhedrovirus [Hodgson 2013]

Application:
- agriculture (the introduction of the v-cath gene into the genome of Anticarsia gemmatalis multiple nucleopolyhedrovirus improves its insecticidal activity against Anticarsia gemmatalis larvae); Choristoneura fumiferana multiple nucleopolyhedrovirus [Lima 2013]
- biotechnology (this CPD-BmMNPV bacmid system provides rapid protein production in silkworms and can be used for the production of recombinant eukaryotic proteins without proteolytic degradation); Bombyx mori nucleopolyhedrovirus [Hiyoshi 2007]

Names used:
- BmNPV-Cath; Bombyx mori nucleopolyhedrovirus [Sergio Alves Bueno 2019]
- cathepsin; Cydia pomonella granulovirus [Hilton 2008]
- cysteine protease; Bombyx mori nucleopolyhedrovirus [Hiyoshi 2007]
- V-cath; Bombyx mori nucleopolyhedrovirus, Cydia pomonella granulovirus, Autographa californica multiple nucleopolyhedrovirus, Choristoneura fumiferana multiple nucleopolyhedrovirus [Hiyoshi 2007, Hilton 2008, Hodgson 2013, Lima 2013]
- v-cathepsin; Autographa californica multiple nucleopolyhedrovirus [Ishimwe 2015]
- viral cysteine protease; Cydia pomonella granulovirus [Hilton 2008]
- viral-cathepsin; Autographa californica multiple nucleopolyhedrovirus [Ishimwe 2015]

pH Optimum:
- 5; Autographa californica nucleopolyhedrovirus [Slack 1995]

Organism:
- sruce budworm virus; Choristoneura fumiferana multiple nucleopolyhedrovirus [Hill 1995]

References:
[Ohkawa 1994] Ohkawa, T.; Majima, K.; Maeda, S. A cysteine protease encoded by the baculovirus Bombyx mori nuclear polyhedrosis virus (1994), J. Virol., 68, 6619-6625.
[Slack 1995] Slack, J.M.; Kuzio, J.; Faulkner, P. Characterization of v-cath, a cathepsin L-like proteinase expressed by the baculovirus Autographa californica multiple nuclear polyhedrosis virus (1995), J. Gen. Virol., 76, 1091-1098.
[Bromme 1995] Bromme, D.; Okamoto, K. The baculovirus cysteine protease has a cathepsin B-like S2-subsite specificity (1995), Biol. Chem. Hoppe-Seyler, 376, 611-615.
[Hill 1995] Hill, J.E.; Kuzio, J.; Faulkner, P. Identification and characterization of the v-cath gene of the baculovirus, CfMNPV (1995), Biochim. Biophys. Acta, 1264, 275-278.
[Hawtin 1997] Hawtin, R.E.; Zarkowska, T.; Arnold, K.; Thomas, C.J.; Gooday, G.W.; King, L.A.; Kuzio, J.A.; Possee, R.D. Liquefaction of Autographa californica nucleopolyhedrovirus-infected insects is dependent on the integrity of virus-encoded chitinase and cathepsin genes (1997), Virology, 238, 243-253.
[Hiyoshi 2007] Hiyoshi, M.; Kageshima, A.; Kato, T.; Park, E.Y. Construction of a cysteine protease deficient Bombyx mori multiple nucleopolyhedrovirus bacmid and its application to improve expression of a fusion protein (2007), J. Virol. Methods, 144, 91-97.
[Hilton 2008] Hilton, S.; Kemp, E.; Keane, G.; Winstanley, D. A bacmid approach to the genetic manipulation of granuloviruses (2008), J. Virol. Methods, 152, 56-62.
[Hodgson 2013] Hodgson, J.J.; Arif, B.M.; Krell, P.J. Role of interactions between Autographa californica multiple nucleopolyhedrovirus procathepsin and chitinase chitin-binding or active-site domains in viral cathepsin processing (2013), J. Virol., 87, 3471-3483.
[Lima 2013] Lima, A.A.; Aragao, C.W.; de Castro, M.E.; Oliveira, J.V.; Sosa Gomez, D.R.; Ribeiro, B.M. A recombinant Anticarsia gemmatalis MNPV harboring chiA and v-cath genes from Choristoneura fumiferana defective NPV induce host liquefaction and increased insecticidal activity (2013), PLoS ONE, 8, e74592.
[Ishimwe 2015] Ishimwe, E.; Hodgson, J.J.; Passarelli, A.L. Expression of the Cydia pomonella granulovirus matrix metalloprotease enhances Autographa californica multiple nucleopolyhedrovirus virulence and can partially substitute for viral cathepsin (2015), Virology, 481, 166-178.
[Sergio Alves Bueno 2019] Sergio Alves Bueno, P.; Carina Biavatti, D.; Sandro Gularte Chiarello, A.; Aureliana Fassina, V.; Aparecida Fernandez, M.; Augusto Vicente Seixas, F. The structure of viral cathepsin from Bombyx mori nuclear polyhedrosis virus as a target against grasserie docking and molecular dynamics simulations (2019), J. Biomol. Struct. Dyn., 37, 3607-3615 .